Eicosanoid metabolism in Homo sapiens (part 1 of 2)
Subsystem of Recon 2, a genome-scale metabolic model of Homo sapiens, version 2.04. It holds 257 reactions and 93 genes.

- H+ + NADPH + 15-dehydro-prostaglandin E1(1-) -> NADP+ + prostaglandin E1(1-) in the cytosol. Carbonyl reductase [NADPH] 1 (EC 1.1.1.197), encoded by CBR1. PMID 8740524, 9740676. multiple EC EC 1.1.1.189 EC 1.1.1.197 NJ
- prostaglandin E1(1-) <-> H2O + prostaglandin A1(1-) in the cytosol. RE3568, no gene assigned. PMID 234423.
- prostaglandin A1(1-) <-> prostaglandin C1(1-) in the cytosol. RE3556 (EC 5.3.3.9), no gene assigned. PMID 234423.
- prostaglandin C1(1-) <-> prostaglandin-b1 in the cytosol. RE3565 (EC 5.3.3.9), no gene assigned. PMID 234423.
- Reduced glutathione + prostaglandin A1(1-) <-> S-(PGA1)-glutathione in the cytosol. RE3557 (EC 2.5.1.18), no gene assigned. PMID 9755286.
- prostaglandin H1 <-> prostaglandin E1(1-) in the cytosol. RE3587 (EC 5.3.99.3), no gene assigned. PMID 9115911, 9732298.
- H2O + leukotriene C4(2-) <-> Glycine + leukotriene F4 in the cytosol. Leukotriene C4 carboxypeptidase (EC 2.3.2.2), no gene assigned. PMID 12729612. Converts leukotriene C4 (LTC4) to leukotriene F4 (LTF4). NJ
- H2O + Leukotriene D4 <-> Glycine + leukotriene E4(1-) in the cytosol. Leukotriene D4 dipeptidase (EC 2.3.2.2), no gene assigned. PMID 11160764, 3001504. Converts leukotriene D4 (LTD4) to leukotriene E4 (LTE4). unknown compartmentalization, cytosolic by default NJ
- L-glutamate(1-) + leukotriene E4(1-) <-> H2O + leukotriene F4 in the cytosol. Gamma-glutamyltransferase (EC 2.3.2.2), no gene assigned. PMID 12729612. Converts leukotriene E4 (LTE4) to leukotriene D4 (LTE4). NJ
- Acetyl-CoA + leukotriene E4(1-) <-> H+ + CoA + N-acetyl-leukotriene E4 in the cytosol. RE2360, no gene assigned. PMID 10833489, 9526099, 9755286, 9870464.
- Reduced glutathione + leukotriene A4(1-) -> leukotriene C4(2-) in the endoplasmic reticulum. Leukotriene C4 synthase (EC 4.4.1.20), encoded by (LTC4S) or (MGST3) or (LTC4S) or (MGST2). PMID 11160764. previous EC 2.5.1.37 EC: 4.4.1.20 NJ
- H2O + leukotriene C4(2-) <-> L-glutamate(1-) + Leukotriene D4 in the endoplasmic reticulum. Gamma-glutamyltransferase 5 (EC 2.3.2.2), encoded by GGT5. PMID 18357468, 18357469, 6120203. Cleaves the gamma-glutamyl peptide bond of glutathione conjugates, but maybe not glutathione itself. Converts leukotriene C4 (LTC4) to leukotriene D4 (LTD4). NJ
- O2 + arachidonate + H+ + NADPH -> H2O + NADP+ + 12 hydroxy arachidonic acid in the endoplasmic reticulum. cytochrome P450 4B1 (EC 1.14.14.1), encoded by CYP2F1. PMID 11996015, 15579107, 2574990. _12 hydroxylation of arachidonic acid NJ
- O2 + arachidonate + H+ + NADPH -> H2O + NADP+ + w-hydroxyl arachidonic acid in the endoplasmic reticulum. cytochrome p450 4F12/4F2, encoded by CYP4F12. PMID 15579107. omega hydroxylation of arachidonic acid NJ
- O2 + H+ + NADPH + leukotriene B4(1-) -> H2O + NADP+ + w-hydroxyl leukotriene B4 in the endoplasmic reticulum. cytochrome p450 4F12/4F2, encoded by (CYP4F3) or (CYP4F2) or (CYP4F12). PMID 15145985, 15579107, 8026587, 8486631. omega hydroxylation of leukotriene B4 - see CYP4F3 NJ
- 1.5 O2 + NADPH + w-hydroxyl leukotriene B4 -> 2 H2O + NADP+ + w-carboxy leukotriene B4 in the endoplasmic reticulum. cytochrome p450 leukotriene B4, no gene assigned. PMID 11160764, 2172735, 3001504. further oxidation of omega hydroxy LTB4 (leukotriene B4) stoichiometry inferrered - explicity primary literature refs not found NJ
- O2 + arachidonate + H+ + NADPH -> H2O + NADP+ + 18 hydroxy arachidonic acid in the endoplasmic reticulum. cytochrome p450 4F8, encoded by CYP4F8. PMID 10405341, 15579107. w-2 hydroxylation of arachidonic acid -> 19R-Hydroxyprostaglandins NJ
- 2 O2 + arachidonate + H+ + NADPH -> H2O + NADP+ + prostaglandin H2(1-) in the endoplasmic reticulum. Prostaglandin G/H synthase (EC 1.14.99.1), encoded by (PTGS2) or (PTGS1). PMID 14511332, 1907252.
- prostaglandin H2(1-) <-> prostaglandin D2(1-) in the endoplasmic reticulum. Prostaglandin-H2 D-isomerase [Precursor] (EC 5.3.99.2), encoded by (PTGDS) or (HPGDS). PMID 9065498, 9353279. noted on RER, but also cytoplasmic structures NJ
- prostaglandin D2(1-) <-> H2O + Prostaglandin J2 in the endoplasmic reticulum. RE2079, no gene assigned. PMID 10200320, 11786541, 8521498, 9755286.
- Prostaglandin J2 <-> delta12-Prostaglandin J2 in the endoplasmic reticulum. RE3421, no gene assigned. PMID 11786541, 8521498.
- prostaglandin D2(1-) <-> H2O + delta12-Prostaglandin J2 in the endoplasmic reticulum. RE3524, no gene assigned. PMID 9755286.
- Reduced glutathione + delta12-Prostaglandin J2 <-> S-(9-deoxy-delta9,12-PGD2)-glutathione in the endoplasmic reticulum. RE3534 (EC 2.5.1.18), encoded by (MGST3) or (MGST2) or (MGST1). PMID 9755286.
- Reduced glutathione + Prostaglandin J2 <-> S-(PGJ2)-glutathione in the endoplasmic reticulum. RE3533 (EC 2.5.1.18), encoded by (MGST3) or (MGST2) or (MGST1). PMID 9755286.
- 2 H+ + prostaglandin D2(1-) <-> H2O + 9-deoxy-delta12-PGD2 in the endoplasmic reticulum. RE3535, no gene assigned. PMID 9755286.
- Reduced glutathione + 9-deoxy-delta12-PGD2 <-> S-(9-deoxy-delta12-PGD2)-glutathione in the endoplasmic reticulum. RE3532 (EC 2.5.1.18), encoded by (MGST3) or (MGST2) or (MGST1). PMID 9755286.
- prostaglandin H2(1-) <-> prostaglandin E2(1-) in the endoplasmic reticulum. Prostaglandin E synthase (EC 5.3.99.3), encoded by (PTGES2) or (PTGES2) or (PTGES) or (PTGES2) or (PTGES) or (PTGES2). PMID 11847219.
- prostaglandin H2(1-) <-> prostaglandin I2(1-) in the endoplasmic reticulum. Prostaglandin I2 synthase (EC 5.3.99.4), encoded by PTGIS. PMID 2120373, 2491846.
- H2O + prostaglandin I2(1-) <-> 6-oxo-prostaglandin F1alpha in the endoplasmic reticulum. RE2958, no gene assigned. PMID 10534257.
- prostaglandin H2(1-) -> thromboxane A2(1-) in the endoplasmic reticulum. Thromboxane-A synthase (EC 5.3.99.5), encoded by TBXAS1. PMID 10903770, 2491846, 7811713.
- H2O [endoplasmic reticulum] + thromboxane A2(1-) [endoplasmic reticulum] <-> Hydrogen [cytosol] + 11-dehydrothromboxane B2 [cytosol]. RE3477, no gene assigned. PMID 3461463, 3755252.
- H2O + Anandamide <-> arachidonate + Ethanolamine in the cytosol. RE1978, no gene assigned. PMID 11585048, 12023533, 12060782.
- O2 + arachidonate -> 12-Hydroperoxyeicosa-5,8,10,14-tetraenoate in the cytosol. Arachidonate 12-lipoxygenase (EC 1.13.11.31), encoded by ALOX12. PMID 2217179, 2377602.
- O2 + arachidonate -> 12R-Hydroperoxyeicosatetraenoate in the cytosol. Arachidonate 12-lipoxygenase R (EC 1.13.11.31), encoded by ALOX12B. PMID 9618483.
- O2 + arachidonate -> 15(S)-HPETE(1-) in the cytosol. Arachidonate 15-lipoxygenase (EC 1.13.11.33), encoded by (ALOX15B) or (ALOX15). PMID 11839751. Converts arachidonic acid to 15S-hydroperoxyeicosatetraenoic acid. Also acts on C-12 of arachidonate as well as on linoleic acid. NJ
- O2 + arachidonate -> 5(S)-HPETE(1-) in the cytosol. Arachidonate 5-lipoxygenase (EC 1.13.11.34), encoded by ALOX5. PMID 2829172. cofactors + usage still not clear see version ALOX5b for ATP concomittant hydrolysis - literature notes in vitro requirement for Ca and ATP for activity in addition to Fe
- 5(S)-HPETE(1-) -> H2O + leukotriene A4(1-) in the cytosol. Arachidonate 5-lipoxygenase (EC 1.13.11.34), encoded by ALOX5. PMID 11160764, 2829172. cofactors + usage still not clear unknown mechanism - biochemistry supported by  PMID: 2829172, 11160764
- H2O + leukotriene A4(1-) -> leukotriene B4(1-) in the cytosol. Leukotriene A-4 hydrolase (EC 3.3.2.6), encoded by LTA4H. PMID 7918238.
- NAD+ + leukotriene B4(1-) <-> H+ + NADH + 12-oxo-leukotriene B4 in the cytosol. RE3010 (EC 1.1.1.184), encoded by (CBR3) or (CBR1). PMID 11368003, 9799565, 9862787.
- Reduced glutathione + 12-oxo-leukotriene B4 <-> 12-oxo-c-LTB3 in the cytosol. RE1818 (EC 2.5.1.18), no gene assigned. PMID 8244977.
- H+ + NADPH + 12-oxo-c-LTB3 <-> NADP+ + 10,11-dihydro-12R-hydroxy-leukotriene C4 in the cytosol. RE1819 (EC 1.1.1.184), encoded by (CBR3) or (CBR1). PMID 8244977.
- O2 + H+ + NADPH + 12-oxo-leukotriene B4 -> H2O + NADP+ + 12-oxo-20-hydroxy-leukotriene B4 in the cytosol. RE3018 (EC 1.14.13.30), no gene assigned. PMID 11368003, 9799565, 9862787.
- O2 + H+ + NADPH + 12-oxo-20-hydroxy-leukotriene B4 -> H2O + NADP+ + 12-oxo-20-dihydroxy-leukotriene B4 in the cytosol. RE3019 (EC 1.14.13.30), no gene assigned. PMID 11368003, 9799565, 9862787.
- O2 + H+ + NADPH + 12-oxo-20-dihydroxy-leukotriene B4 -> H2O + NADP+ + 12-oxo-20-trihydroxy-leukotriene B4 in the cytosol. RE3020 (EC 1.14.13.30), no gene assigned. PMID 11368003, 9799565, 9862787.
- 12-oxo-20-trihydroxy-leukotriene B4 <-> H2O + H+ + 12-oxo-20-carboxy-leukotriene B4 in the cytosol. RE3022, no gene assigned. PMID 11368003, 9799565, 9862787.
- H+ + NADPH + 12-oxo-20-carboxy-leukotriene B4 <-> NADP+ + 12-oxo-10,11-dihydro-20-COOH-LTB4 in the cytosol. RE3596 (EC 1.1.1.184), encoded by (CBR3) or (CBR1). PMID 8244977, 9862787.
- 12-oxo-20-dihydroxy-leukotriene B4 <-> H2O + 12,20-dioxo-leukotriene B4 in the cytosol. RE3021, no gene assigned. PMID 11368003, 9799565, 9862787.
- H+ + NADH + 12-oxo-leukotriene B4 <-> NAD+ + 10,11-dihydro-12-oxo-LTB4 in the cytosol. RE3430, encoded by CBR1. PMID 8244977, 9862787.
- H+ + NADPH + 10,11-dihydro-12-oxo-LTB4 <-> NADP+ + 10,11-dihydro-leukotriene B4 in the cytosol. RE3432 (EC 1.1.1.184), encoded by (CBR3) or (CBR1). PMID 8244977, 9862787.
- 10,11-dihydro-leukotriene B4 <-> 10,11-dihydro-12-epi-leukotriene B4 in the cytosol. RE3431, no gene assigned. PMID 8244977, 9862787.
- O2 + H+ + NADPH + 10,11-dihydro-12-epi-leukotriene B4 -> H2O + NADP+ + 20-OH-10,11-dihydro-leukotriene B4 in the cytosol. RE3434 (EC 1.14.13.30), no gene assigned. PMID 8244977, 9862787.
- O2 + H+ + NADPH + 20-OH-10,11-dihydro-leukotriene B4 -> H2O + NADP+ + 10,11-dihydro-20-dihydroxy-LTB4 in the cytosol. RE3436 (EC 1.14.13.30), no gene assigned. PMID 8244977, 9862787.
- O2 + H+ + NADPH + 10,11-dihydro-20-dihydroxy-LTB4 -> H2O + NADP+ + 10,11-dihydro-20-trihydroxy-leukotriene B4 in the cytosol. RE3435 (EC 1.14.13.30), no gene assigned. PMID 8244977, 9862787.
- 10,11-dihydro-20-trihydroxy-leukotriene B4 <-> H2O + H+ + 20-COOH-10,11-dihydro-LTB4 in the cytosol. RE3437, no gene assigned. PMID 8244977, 9862787.
- H+ + NADPH + 20-carboxy-leukotriene-B4 <-> NADP+ + 20-COOH-10,11-dihydro-LTB4 in the cytosol. RE3597 (EC 1.1.1.184), encoded by (CBR3) or (CBR1). PMID 8847485, 9862787.
- ATP + CoA + 10,11-dihydro-leukotriene B4 <-> AMP + Diphosphate + 10,11-dihydro-LTB4-CoA in the cytosol. RE3446 (EC 6.2.1.3), encoded by ACSL6. PMID 9784915.
- 2 O2 + H+ + NADPH + arachidonate -> H2O + NADP+ + prostaglandin H2(1-) in the cytosol. Prostaglandin G/H synthase (EC 1.14.99.1), encoded by (PTGS2) or (PTGS1). PMID 14511332, 1907252.
- prostaglandin H2(1-) <-> prostaglandin D2(1-) in the cytosol. Prostaglandin-H2 D-isomerase [Precursor] (EC 5.3.99.2), encoded by (PTGDS) or (HPGDS). PMID 9065498, 9353279. noted on RER, but also cytoplasmic structures NJ
- prostaglandin D2(1-) <-> H2O + 15-deoxy-PGD2 in the cytosol. RE3422, no gene assigned. PMID 11786541, 8521498.
- prostaglandin H2(1-) <-> H+ + malonic dialdehyde + 12S-HHT in the cytosol. RE1077 (EC 5.3.99.5), no gene assigned. PMID 11097184, 6440597, 6812567.
- NADP+ + prostaglandin F2alpha(1-) <-> H+ + NADPH + prostaglandin H2(1-) in the cytosol. RE2799 (EC 1.1.1.188), no gene assigned. PMID 12543809, 7948008.
- 5 H+ + 3 arachidonate + 5 superoxide <-> 4 H2O + 3 9-peroxy-5Z,7E,11Z,14Z-eicosatetraenoate in the cytosol. RE3449, no gene assigned. PMID 2123555.
- O2 + L-ascorbate + 9-peroxy-5Z,7E,11Z,14Z-eicosatetraenoate -> monodehydroascorbate(1-) + 9,11-cycloperoxy-5-hydroperoxy-6E,14Z-eicosadienoate in the cytosol. RE3451, no gene assigned. PMID 2123555.
- 2 L-ascorbate + 9,11-cycloperoxy-5-hydroperoxy-6E,14Z-eicosadienoate -> H2O + 2 dehydroascorbide(1-) + 5,9,11-trihydroxyprosta-6E,14Z-dien-1-oate in the cytosol. RE3450, no gene assigned. PMID 2123555. Closed in the default model.
- 5 H+ + 3 arachidonate + 5 superoxide <-> 4 H2O + 3 12-peroxy-5Z,8Z,10E,14Z-eicosatetraenoate in the cytosol. RE3452, no gene assigned. PMID 2123555.
- O2 + L-ascorbate + 12-peroxy-5Z,8Z,10E,14Z-eicosatetraenoate -> monodehydroascorbate(1-) + 11,15-cyclo-12,14-cycloperoxy-8-hydroperoxy-5Z,9E-eicosadienoic in the cytosol. RE3454, no gene assigned. PMID 2123555.
- 4 H+ + 11,15-cyclo-12,14-cycloperoxy-8-hydroperoxy-5Z,9E-eicosadienoic <-> H2O + 11,15-cyclo-8,12,14-trihydroxy-(5Z,9E)-eicosadienoic acid in the cytosol. RE3453, no gene assigned. PMID 2123555.
- 5 O2 + 4 arachidonate -> 2 H2O + 4 8-peroxy-5Z,9E,11Z,14Z-eicosatetraenoate in the cytosol. RE3455, no gene assigned. PMID 2123555.
- O2 + L-ascorbate + 8-peroxy-5Z,9E,11Z,14Z-eicosatetraenoate -> monodehydroascorbate(1-) + 5,9-cyclo-6,8-cycloperoxy-12-hydroperoxy-(10E,14Z)-eicosadienoic acid in the cytosol. RE3457, no gene assigned. PMID 2123555.
- 2 L-ascorbate + 5,9-cyclo-6,8-cycloperoxy-12-hydroperoxy-(10E,14Z)-eicosadienoic acid -> H2O + 2 dehydroascorbide(1-) + 5,9-cyclo-6,8,12-trihydroxy-(10E,14Z)-eicosadienoic acid in the cytosol. RE3456, no gene assigned. PMID 2123555. Closed in the default model.
- 5 H+ + 3 arachidonate + 5 superoxide <-> 4 H2O + 3 11-peroxy-5Z,8Z,12E,14Z-eicosatetraenoate in the cytosol. RE3458, no gene assigned. PMID 2123555.
- O2 + L-ascorbate + 11-peroxy-5Z,8Z,12E,14Z-eicosatetraenoate -> monodehydroascorbate(1-) + 9,11-cycloperoxy-15-hydroperoxy-5Z,13E-eicosadienoate in the cytosol. RE3460, no gene assigned. PMID 2123555.
- 4 H+ + 9,11-cycloperoxy-15-hydroperoxy-5Z,13E-eicosadienoate <-> H2O + 9,11,15-trihydroxyprosta-5Z,13E-dien-1-oate in the cytosol. RE3459, no gene assigned. PMID 2123555.
- H2O + 1-lyso-2-arachidonoyl-phosphatidate <-> phosphate + 2-Arachidonoylglycerol in the cytosol. RE2051 (EC 3.1.3.4), encoded by (PLPP1) or (PLPP3). PMID 11641243.
- O2 + 2-Arachidonoylglycerol -> 12-hydroperoxyeicosatetraenoate glyceryl ester in the cytosol. RE2050 (EC 1.14.99.1), no gene assigned. PMID 12244105.
- H2O + 1-lyso-2-arachidonoyl-phosphatidate <-> phosphate + 2-Arachidonoylglycerol in the Golgi apparatus. RE2051 (EC 3.1.3.4), encoded by PLPP3. PMID 11641243.
- H2O + 1-lyso-2-arachidonoyl-phosphatidate <-> phosphate + 2-Arachidonoylglycerol in the endoplasmic reticulum. RE2051 (EC 3.1.3.4), encoded by PLPP3. PMID 11641243.
- O2 + 2-Arachidonoylglycerol -> 12-hydroperoxyeicosatetraenoate glyceryl ester in the endoplasmic reticulum. RE2050 (EC 1.14.99.1), encoded by (PTGS1) or (PTGS2). PMID 12244105.
- H2O + Prostaglandin PGE2 1-glyceryl ester <-> H+ + prostaglandin E2(1-) + Glycerol in the cytosol. RE2067, no gene assigned. PMID 11447235.
- H2O + Prostaglandin PGE2 3-glyceryl ester <-> H+ + prostaglandin E2(1-) + Glycerol in the cytosol. RE2068, no gene assigned. PMID 11447235.
- H+ + NADPH + prostaglandin E2(1-) -> NADP+ + prostaglandin F2alpha(1-) in the cytosol. Carbonyl reductase [NADPH] 1 (EC 1.1.1.197), encoded by CBR1. PMID 8740524, 9740676. multiple EC EC 1.1.1.189 EC 1.1.1.197 NJ
- prostaglandin E2(1-) <-> H2O + prostaglandin-b2 in the cytosol. RE2069, no gene assigned. PMID 11447235.
- prostaglandin-c2 <-> prostaglandin-b2 in the cytosol. RE3567 (EC 5.3.3.9), no gene assigned. PMID 234423.
- Prostaglandin PGE2 glyceryl ester <-> H2O + Prostaglandin PGB2 glyceryl ester in the cytosol. RE2070, no gene assigned. PMID 11447235.
- prostaglandin E2(1-) <-> H2O + Prostaglandin A2 in the mitochondrion. RE2078, no gene assigned. PMID 10200320, 234423.
- Reduced glutathione + Prostaglandin A2 <-> S-(PGA2)-glutathione in the mitochondrion. RE3554 (EC 2.5.1.18), encoded by (GSTZ1) or (MGST1) or (GSTK1). PMID 9755286.
- Prostaglandin J2 <-> H2O + 15-deoxy-prostaglandin J2 in the cytosol. RE2080, no gene assigned. PMID 10200320, 11786541, 8521498.
- delta12-Prostaglandin J2 <-> H2O + 15-deoxy-prostaglandin J2 in the cytosol. RE3423, no gene assigned. PMID 11786541, 8521498.
- Acetyl-CoA + leukotriene E4(1-) <-> CoA + H+ + N-acetyl-leukotriene E4 in the nucleus. RE2360, encoded by NAA10. PMID 10833489, 9526099, 9755286, 9870464.
- NAD+ + leukotriene B4(1-) <-> H+ + NADH + 12-oxo-leukotriene B4 in the mitochondrion. RE3010 (EC 1.1.1.184), encoded by DHRS4. PMID 11368003, 9799565, 9862787.
- Reduced glutathione + 12-oxo-leukotriene B4 <-> 12-oxo-c-LTB3 in the mitochondrion. RE1818 (EC 2.5.1.18), encoded by (GSTZ1) or (MGST1) or (GSTK1). PMID 8244977.
- H+ + NADPH + 12-oxo-c-LTB3 <-> NADP+ + 10,11-dihydro-12R-hydroxy-leukotriene C4 in the mitochondrion. RE1819 (EC 1.1.1.184), encoded by DHRS4. PMID 8244977.
- H+ + NADH + 12-oxo-leukotriene B4 <-> NAD+ + 10,11-dihydro-12-oxo-LTB4 in the mitochondrion. RE3430, no gene assigned. PMID 8244977, 9862787.
- H+ + NADPH + 10,11-dihydro-12-oxo-LTB4 <-> NADP+ + 10,11-dihydro-12-epi-leukotriene B4 in the mitochondrion. RE3432 (EC 1.1.1.184), encoded by DHRS4. PMID 8244977, 9862787.
- CoA + ATP + 10,11-dihydro-12-epi-leukotriene B4 <-> AMP + Diphosphate + 10,11-dihydro-LTB4-CoA in the mitochondrion. RE3446 (EC 6.2.1.3), encoded by (ACSL4) or (ACSL3) or (ACSL1) or (ACSL5) or (ACSL6). PMID 9784915. IT - fixed proton
- O2 + 10,11-dihydro-LTB4-CoA -> Hydrogen peroxide + 5(S),12(R)-dihydroxy-eicosa-2,8-trans-6,14-cis-tetraenoyl-CoA in the mitochondrion. RE3445 (EC 1.3.3.6), encoded by ACOX1. PMID 11368003, 9862787.
- H2O + 5(S),12(R)-dihydroxy-eicosa-2,8-trans-6,14-cis-tetraenoyl-CoA <-> 3(S),5(S),12(R)-trihydroxy-eicosa-8-trans-6,14-cis-trienoyl-CoA in the mitochondrion. RE3447 (EC 4.2.1.17), encoded by (ECHS1) or (HADHA) or (EHHADH) or (HADHB). PMID 11368003, 9862787.
- NAD+ + 3(S),5(S),12(R)-trihydroxy-eicosa-8-trans-6,14-cis-trienoyl-CoA <-> H+ + NADH + 3-oxo-5(S),12(R)-dihydroxy-eicosa-8-trans-6,14-cis-trienoyl-CoA in the mitochondrion. RE3448 (EC 1.1.1.35), encoded by (HSD17B4) or (EHHADH) or (HADH) or (HSD17B10). PMID 11368003, 9862787.
- CoA + 3-oxo-5(S),12(R)-dihydroxy-eicosa-8-trans-6,14-cis-trienoyl-CoA <-> Acetyl-CoA + 3(S),10(R)-OH-octadeca-6-trans-4,12-cis-trienoyl-CoA in the mitochondrion. RE3443 (EC 2.3.1.16), encoded by (ACAA2) or (HADHB) or (HADHA). PMID 11368003, 9862787.
- H2O + 3(S),10(R)-OH-octadeca-6-trans-4,12-cis-trienoyl-CoA <-> H+ + CoA + 3(S),10(R)-OH-octadeca-6-trans-4,12-cis-trienoate in the mitochondrion. RE3444 (EC 3.1.2.2), encoded by (ACOT2) or (ACOT7). PMID 11673457. IT - fixed proton
- CoA + 3,5-dioxo-12(R)-hydroxy-eicosa-8E,10E,14Z-trienoyl-CoA <-> Acetyl-CoA + 3-oxo-10(R)-hydroxy-octadeca-6E,8E,12Z-trienoyl-CoA in the mitochondrion. RE3336 (EC 2.3.1.16), encoded by (ACAA2) or (HADHB) or (HADHA). PMID 7649996.
- H2O + 3-oxo-10(R)-hydroxy-octadeca-6E,8E,12Z-trienoyl-CoA <-> H+ + CoA + 3-oxo-10(R)-hydroxy-octadeca-6E,8E,12Z-trienoate in the mitochondrion. RE3339 (EC 3.1.2.2), encoded by (ACOT2) or (ACOT7). PMID 11673457. IT - fixed proton
- CoA + 3,5-dioxo-12(S)-hydroxy-eicosa-8E,10E,14Z-trienoyl-CoA <-> Acetyl-CoA + 3-oxo-10(S)-hydroxy-octadeca-6E,8E,12Z-trienoyl-CoA in the mitochondrion. RE3342 (EC 2.3.1.16), encoded by (ACAA2) or (HADHB) or (HADHA). PMID 7649996.
- H2O + 3-oxo-10(S)-hydroxy-octadeca-6E,8E,12Z-trienoyl-CoA <-> H+ + CoA + 3-oxo-10(S)-hydroxy-octadeca-6E,8E,12Z-trienoate in the mitochondrion. RE3343 (EC 3.1.2.2), encoded by (ACOT2) or (ACOT7). PMID 11673457. IT - fixed proton
- CoA + 18,20-dioxo-20-CoA-leukotriene B4 <-> Acetyl-CoA + 18-CoA-18-oxo-dinorleukotriene B4 in the mitochondrion. RE3559 (EC 2.3.1.16), encoded by (ACAA2) or (HADHB) or (HADHA). PMID 12054595.
- H2O + 18-CoA-18-oxo-dinorleukotriene B4 <-> H+ + CoA + omega-carboxy-trinor-leukotriene B4 in the mitochondrion. RE3560 (EC 3.1.2.2), encoded by (ACOT2) or (ACOT7). PMID 11673457. IT - fixed proton
- NAD+ + leukotriene B4(1-) <-> H+ + NADH + 12-oxo-leukotriene B4 in the endoplasmic reticulum. RE3010 (EC 1.1.1.184), no gene assigned. PMID 11368003, 9799565, 9862787.
- Reduced glutathione + 12-oxo-leukotriene B4 <-> 12-oxo-c-LTB3 in the endoplasmic reticulum. RE1818 (EC 2.5.1.18), encoded by (MGST3) or (MGST2) or (MGST1). PMID 8244977.
- O2 + H+ + NADPH + 12-oxo-leukotriene B4 -> H2O + NADP+ + 12-oxo-20-hydroxy-leukotriene B4 in the endoplasmic reticulum. RE3018 (EC 1.14.13.30), encoded by (CYP4F2) or (CYP4F3) or (CYP4F22). PMID 11368003, 9799565, 9862787.
- O2 + H+ + NADPH + 12-oxo-20-hydroxy-leukotriene B4 -> H2O + NADP+ + 12-oxo-20-dihydroxy-leukotriene B4 in the endoplasmic reticulum. RE3019 (EC 1.14.13.30), encoded by (CYP4F2) or (CYP4F3) or (CYP4F22). PMID 11368003, 9799565, 9862787.
- O2 + H+ + NADPH + 12-oxo-20-dihydroxy-leukotriene B4 -> H2O + NADP+ + 12-oxo-20-trihydroxy-leukotriene B4 in the endoplasmic reticulum. RE3020 (EC 1.14.13.30), encoded by (CYP4F2) or (CYP4F3) or (CYP4F22). PMID 11368003, 9799565, 9862787.
- NAD+ + leukotriene B4(1-) <-> H+ + NADH + 12-oxo-leukotriene B4 in the peroxisome. RE3010 (EC 1.1.1.184), encoded by DHRS4. PMID 11368003, 9799565, 9862787.
- Reduced glutathione + 12-oxo-leukotriene B4 <-> 12-oxo-c-LTB3 in the peroxisome. RE1818 (EC 2.5.1.18), encoded by GSTK1. PMID 8244977.
- H+ + NADPH + 12-oxo-c-LTB3 <-> NADP+ + 10,11-dihydro-12R-hydroxy-leukotriene C4 in the peroxisome. RE1819 (EC 1.1.1.184), encoded by DHRS4. PMID 8244977.
- H+ + NADH + 12-oxo-leukotriene B4 <-> NAD+ + 10,11-dihydro-12-oxo-LTB4 in the peroxisome. RE3430, no gene assigned. PMID 8244977, 9862787.
- H+ + NADPH + 10,11-dihydro-12-oxo-LTB4 <-> NADP+ + 10,11-dihydro-12-epi-leukotriene B4 in the peroxisome. RE3432 (EC 1.1.1.184), encoded by DHRS4. PMID 8244977, 9862787.
- CoA + ATP + 10,11-dihydro-12-epi-leukotriene B4 <-> AMP + Diphosphate + 10,11-dihydro-LTB4-CoA in the peroxisome. RE3446 (EC 6.2.1.3), encoded by (SLC27A2) or (ACSL4) or (ACSL3) or (ACSL1) or (ACSL5) or (ACSL6). PMID 9784915. IT - fixed proton
- O2 + 10,11-dihydro-LTB4-CoA -> Hydrogen peroxide + 5(S),12(R)-dihydroxy-eicosa-2,8-trans-6,14-cis-tetraenoyl-CoA in the peroxisome. RE3445 (EC 1.3.3.6), encoded by (ACOX3) or (ACAA1) or (ACOX2) or (ACOX1). PMID 11368003, 9862787.
- H2O + 5(S),12(R)-dihydroxy-eicosa-2,8-trans-6,14-cis-tetraenoyl-CoA <-> 3(S),5(S),12(R)-trihydroxy-eicosa-8-trans-6,14-cis-trienoyl-CoA in the peroxisome. RE3447 (EC 4.2.1.17), encoded by EHHADH. PMID 11368003, 9862787.
- NAD+ + 3(S),5(S),12(R)-trihydroxy-eicosa-8-trans-6,14-cis-trienoyl-CoA <-> H+ + NADH + 3-oxo-5(S),12(R)-dihydroxy-eicosa-8-trans-6,14-cis-trienoyl-CoA in the peroxisome. RE3448 (EC 1.1.1.35), encoded by (HSD17B4) or (EHHADH). PMID 11368003, 9862787.
- CoA + 3-oxo-5(S),12(R)-dihydroxy-eicosa-8-trans-6,14-cis-trienoyl-CoA <-> Acetyl-CoA + 3(S),10(R)-OH-octadeca-6-trans-4,12-cis-trienoyl-CoA in the peroxisome. RE3443 (EC 2.3.1.16), encoded by ACAA1. PMID 11368003, 9862787.
- H2O + 3(S),10(R)-OH-octadeca-6-trans-4,12-cis-trienoyl-CoA <-> H+ + CoA + 3(S),10(R)-OH-octadeca-6-trans-4,12-cis-trienoate in the peroxisome. RE3444 (EC 3.1.2.2), encoded by (ACOT8) or (ACOT4) or (BAAT). PMID 11673457. IT - fixed proton
- CoA + 3,5-dioxo-12(R)-hydroxy-eicosa-8E,10E,14Z-trienoyl-CoA <-> Acetyl-CoA + 3-oxo-10(R)-hydroxy-octadeca-6E,8E,12Z-trienoyl-CoA in the peroxisome. RE3336 (EC 2.3.1.16), encoded by ACAA1. PMID 7649996.
- H2O + 3-oxo-10(R)-hydroxy-octadeca-6E,8E,12Z-trienoyl-CoA <-> H+ + CoA + 3-oxo-10(R)-hydroxy-octadeca-6E,8E,12Z-trienoate in the peroxisome. RE3339 (EC 3.1.2.2), encoded by (ACOT8) or (ACOT4) or (BAAT). PMID 11673457. IT - fixed proton
- CoA + 3,5-dioxo-12(S)-hydroxy-eicosa-8E,10E,14Z-trienoyl-CoA <-> Acetyl-CoA + 3-oxo-10(S)-hydroxy-octadeca-6E,8E,12Z-trienoyl-CoA in the peroxisome. RE3342 (EC 2.3.1.16), encoded by ACAA1. PMID 7649996.
- H2O + 3-oxo-10(S)-hydroxy-octadeca-6E,8E,12Z-trienoyl-CoA <-> H+ + CoA + 3-oxo-10(S)-hydroxy-octadeca-6E,8E,12Z-trienoate in the peroxisome. RE3343 (EC 3.1.2.2), encoded by (ACOT8) or (ACOT4) or (BAAT). PMID 11673457. IT - fixed proton
- CoA + 18,20-dioxo-20-CoA-leukotriene B4 <-> Acetyl-CoA + 18-CoA-18-oxo-dinorleukotriene B4 in the peroxisome. RE3559 (EC 2.3.1.16), encoded by ACAA1. PMID 12054595.